Organism: Homo sapiens
Modification: phosphorylation

Substrates and sites (the sources may list a subunit or partner of the modifying enzyme):
ARHGEF6: Ser684 [PhosphoSite]
ARPP19: Ser104 [PhosphoSite]
CBS: Ser227 [PhosphoSite]; Ser525 [PhosphoSite]
CCDC80: Ser409 [PhosphoSite]; Ser434 [PhosphoSite]
CFTR: Ser660 [HPRD, KEA, PhosphoSite, SIGNOR, phosphoELM; PMID 1377674, 92316961, 10581361]; Ser700 [HPRD, KEA, PhosphoSite, SIGNOR, phosphoELM; PMID 1377674, 92316961]; Ser737 [HPRD, KEA, PhosphoSite, phosphoELM; PMID 1377674, 92316961]; Ser768 [HPRD, KEA, PhosphoSite, phosphoELM; PMID 1377674, 92316961]; Ser795 [HPRD, KEA, PhosphoSite, SIGNOR, phosphoELM; PMID 1377674, 17570479, 92316961, 10581361]; Ser813 [HPRD, KEA, PhosphoSite, SIGNOR, phosphoELM; PMID 1377674, 92316961, 10581361]
CREB1: Ser133 [HPRD, KEA, PhosphoSite, phosphoELM; PMID 11018520, 11160957, 11175347, 11698596, 11909979, 11969286, 12235136, 12356771, 15733869, 7958915, 8688081, 8887554, 9528766, 9687510, 9829964]
CRIP2: Ser104 [HPRD, KEA, SIGNOR, phosphoELM; PMID 10681529]; Ser178 [HPRD, PhosphoSite, phosphoELM]
ENSA: Ser109 [PhosphoSite]
FHOD1: Ser1131 [HPRD, KEA, PhosphoSite, SIGNOR, phosphoELM; PMID 15051728, 21106951]
GABRR1: Ser443 [SIGNOR; PMID 12175859]; Ser444 [HPRD, SIGNOR; PMID 12175859]
GATA4: Ser262 [PhosphoSite]
GKAP1: Ser106 [HPRD, KEA, SIGNOR; PMID 10671526]
GTF2I: Ser371 [HPRD, KEA, PhosphoSite; PMID 12082086]; Ser391 [HPRD, KEA; PMID 12082086]; Ser392 [HPRD, KEA; PMID 12082086]; Ser412 [HPRD, KEA, PhosphoSite, SIGNOR; PMID 12082086]; Ser743 [HPRD, KEA, PhosphoSite; PMID 12082086, 19651622, 20068231]; Ser763 [HPRD, KEA; PMID 12082086, 19651622, 20068231]; Ser764 [HPRD, KEA; PMID 12082086, 19651622, 20068231]; Ser784 [HPRD, KEA, PhosphoSite, SIGNOR; PMID 12082086, 19651622, 20068231]
HRH1: Ser396 [KEA, PhosphoSite, phosphoELM; PMID 15107581]; Ser398 [KEA, PhosphoSite, SIGNOR, phosphoELM; PMID 10101032, 15107581]
HSPB1: Ser15 [HPRD, KEA, PhosphoSite, phosphoELM; PMID 17570479]; Ser78 [HPRD, PhosphoSite, SIGNOR, phosphoELM; PMID 19593530]; Ser82 [HPRD, PhosphoSite, SIGNOR, phosphoELM; PMID 19593530]; Thr143 [PhosphoSite, RLIMS-P, SIGNOR; PMID 11383510, 19593530]
HSPB6: Ser16 [PhosphoSite]
IRAG1: Ser607 [KEA; PMID 11309393]; Ser625 [HPRD, KEA; PMID 11309393]; Ser689 [Reactome, phosphoELM; PMID 11309393]; Ser696 [KEA; PMID 11309393]; Ser716 [HPRD, phosphoELM]
ITPR1: Ser1749 [HPRD, PhosphoSite, phosphoELM]; Ser1764 [HPRD, KEA, SIGNOR; PMID 8132598, 18669648, 19651622, 20068231]
LASP1: Ser146 [BEL-Large-Corpus, HPRD, KEA, PhosphoSite, SIGNOR, phosphoELM; PMID 12432067, 12571245]
LIPE: Ser853 [HPRD, PhosphoSite, phosphoELM]
ORAI1: Ser34 [PhosphoSite]
PAK1: Ser21 [HPRD, KEA, PhosphoSite; PMID 10805734]
PDE5A: Ser50 [KEA; PMID 2168396]; Ser60 [KEA; PMID 2168396]; Ser102 [BEL-Large-Corpus, HPRD, KEA, PhosphoSite, phosphoELM; PMID 17570479, 2168396, 15212693, 11723116]
PLCB3: Ser26 [HPRD, KEA, SIGNOR, phosphoELM; PMID 11278298]; Ser1105 [HPRD, KEA, PhosphoSite, SIGNOR, phosphoELM; PMID 11278298, 19651622, 10893237, 15302935, 9660757]
PLN: Ser16 [REACH, SIGNOR, Sparser; PMID 22199120, 33055420]
PPP1R12A: Ser695 [KEA, RLIMS-P; PMID 15194681]; Ser852 [KEA; PMID 10579722]
PPP1R14A: Thr38 [HPRD, PhosphoSite, RLIMS-P, phosphoELM; PMID 12804574]
PPP1R17: Thr68 [HPRD, KEA, PhosphoSite, SIGNOR; PMID 10051666]; Thr119 [HPRD, KEA, PhosphoSite, SIGNOR; PMID 10051666]
PRKAR1A: Ser101 [PhosphoSite, SIGNOR; PMID 29378851]
[this protein]: Ser50 [KEA; PMID 15253627]; Thr58 [KEA; PMID 12609995]; Ser64 [KEA, PhosphoSite; PMID 15253627]; Ser65 [PhosphoSite, SIGNOR; PMID 12080049]; Ser80 [PhosphoSite]; Thr84 [KEA; PMID 15253627]
PTS: Ser19 [HPRD, PhosphoSite, SIGNOR, phosphoELM; PMID 10531334]
RAP1B: Ser179 [BEL-Large-Corpus, HPRD, KEA, PhosphoSite, phosphoELM; PMID 12089143, 1551424, 90343822, 15212693]
RAP1GAP2: Ser7 [PhosphoSite, RLIMS-P, Reactome, Sparser; PMID 15632203]
RGS18: Ser216 [PhosphoSite, SIGNOR; PMID 24244663]
RGS2: Ser46 [HPRD, KEA, PhosphoSite, SIGNOR, phosphoELM; PMID 14608379]; Ser64 [HPRD, KEA, PhosphoSite, SIGNOR, phosphoELM; PMID 14608379, 17570479]
RHOA: Ser188 [HPRD, PhosphoSite, REACH, RLIMS-P, phosphoELM; PMID 11162591, 34088899]
RYR1: Ser2843 [HPRD, KEA, PhosphoSite, SIGNOR; PMID 14532276, 8380342]
SEPTIN3: Ser78 [KEA; PMID 15107017]; Ser91 [HPRD, PhosphoSite, SIGNOR; PMID 15107017]
SF1: Ser20 [HPRD, KEA, SIGNOR, phosphoELM; PMID 10449420, 17287340]; Ser145 [HPRD, PhosphoSite, phosphoELM]
SLC6A4: Thr276 [PhosphoSite, SIGNOR, phosphoELM; PMID 17913921]
SPP1: Ser148 [KEA; PMID 8663267]
SRF: Thr159 [PhosphoSite, SIGNOR, phosphoELM; PMID 12809504]
STMN1: Ser63 [PhosphoSite]
TBXA2R: Ser330 [PhosphoSite]; Ser331 [NCI-PID, PhosphoSite; PMID 11516166, 14530262, 17466390, 9560198, 9915793]; Thr332 [PhosphoSite]
TNNI3: Ser23 [SIGNOR; PMID 15769444]; Ser24 [SIGNOR; PMID 15769444]
TRPC1: Ser206 [PhosphoSite]; Thr347 [PhosphoSite]
TRPC3: Thr11 [KEA, PhosphoSite, SIGNOR; PMID 14983059, 16331690]; Thr84 [HPRD, PhosphoSite]; Ser263 [KEA; PMID 14983059]; Ser336 [HPRD, PhosphoSite]
TRPC6: Thr70 [PhosphoSite, SIGNOR, Sparser, phosphoELM; PMID 21402151, 19961855]; Ser322 [PhosphoSite, REACH, SIGNOR; PMID 21402151, 19961855]
TRPC7: Thr15 [SIGNOR; PMID 21402151]
TTN: Ser4010 [PhosphoSite]; Ser4092 [PhosphoSite]; Ser4099 [PhosphoSite, Sparser; PMID 33055420]; Ser4185 [PhosphoSite]; Ser4372 [KEA; PMID 17564427]; Ser4502 [PhosphoSite]; Ser11878 [PhosphoSite]
VASP: Ser157 [BEL-Large-Corpus, HPRD, KEA, PhosphoSite, SIGNOR, phosphoELM; PMID 12576312, 20058876, 10851246, 10922374, 14679200, 7925440, 8182057, 94237860, 9685341, 15212693]; Ser239 [BEL-Large-Corpus, HPRD, KEA, PhosphoSite, REACH, RLIMS-P, SIGNOR, Sparser, phosphoELM; PMID 12576312, 17287340, 20166139, 10851246, 10922374, 14679200, 8182057, 94237860, 14551241, 15212693, 20483741, 21702043]; Thr278 [HPRD, KEA, PhosphoSite, SIGNOR, phosphoELM; PMID 8182057, 94237860, 12576312]

Enzyme: PRKG1
Protein name: cGMP-dependent protein kinase 1